7tm b
Organism: Homo sapiens
Source: HPMR, functional category of intercellular communication
Parent category: receptor

Members (47):
ADCYAP1R1, ADGRA1, ADGRA2, ADGRA3, ADGRB1, ADGRB2, ADGRB3, ADGRD1, ADGRD2, ADGRE1, ADGRE3, ADGRE4P, ADGRF1, ADGRF2P, ADGRF3, ADGRF4, ADGRF5, ADGRG1, ADGRG2, ADGRG3, ADGRG4, ADGRG5, ADGRG6, ADGRG7, ADGRL1, ADGRL2, ADGRL3, ADGRL4, ADGRV1, CALCRL, CELSR1, CELSR2, CELSR3, CMKLR1, CRHR1, CRHR2, GCGR, GHRHR, GIPR, GLP1R, GLP2R, GPR143, PTH1R, PTH2R, SCTR, VIPR1, VIPR2